Endoplasmic Reticulum Stress in Cerebral Ischemia
Mechanism of Endoplasmic Reticulum Stress in Cerebral Ischemia. Yu Han, et al. Front Cell Neurosci. 2021;15:704334. PMC8365026, F1

UPR of ER stress in cerebral ischemia determines cell fate through PERK, IRE1, and ATF6 pathways. Under the ischemic state, PERK-eIF2α-ATF4-CHOP axis controls cell fate by apoptosis where p- eyIF2α play a key role in inhibiting protein synthesis and its role will be reversed by PERK inhibitor GSK2606414. GADD34, which is simultaneously regulated by ATF4 and CHOP promotes promoting the dephosphorylation of eIF2α under prolonged ER stress. Similarly, the role of GADD34 can disappear with the intervention of salubrinal and guanabenz. The rescue of cell fate by ATF4 is mainly achieved by inhibiting autophagy and controlling the ER chaperones. The different expression of XBP1 induced by ATF6 and IRE1α can also bring disparate endings to the cell. MAPK apoptosis pathway and NF-κB inflammation related to IRE1α can directly determine cell survival.

Possible Homo sapiens genes, matched automatically to the figure's text: QRICH1, ATF4, EIF2A, ATF6, XBP1
